Extracellular exchange in Plasmodium vivax Sal-1
Subsystem of iAM_Pv461, a genome-scale metabolic model of Plasmodium vivax Sal-1. It holds 92 reactions.
The model file names no subsystems; reactions are grouped by the subsystem or pathway that their identifiers have in BiGG, VMH, KEGG or MetaCyc, so a group may be only a fragment of its pathway.

Boundary reactions, extracellular space, both ways: L-Proline; 4-Aminobenzoate; 4-Amino-5-hydroxymethyl-2-methylpyrimidine; 5-Formyltetrahydrofolate; Hemoglobin; Acetate; Adenine; Adenosine; ADP; L-Alanine; AMP; Arachidonic acid; L-Arginine; L-Asparagine; L-Aspartate; ATP; Calcium; Choline; Chloride; CO2; Co2+; Cytosine; Cu+; Copper; L-Cysteine; Dihydroxyacetone; Dihydropteroate; Fe2+; Folate; Formate; D-Fructose; D-Glucose; L-Glutamine; L-Glutamate; Glycine; Glycerol; Guanosine; Oxidized glutathione; Reduced glutathione; Guanine; H+; H2O; Bicarbonate; Hexadecanoate (n-C16:0); L-Histidine; Hypoxanthine; L-Isoleucine; Inosine; Potassium; D-Lactate; L-Lactate; L-Leucine; Lipoate; Linoleic acid (all cis C18:2) n-6; L-Lysine; D-Mannose; L-Methionine; Magnesium; Methylglyoxal; Sodium; Nicotinate; Nicotinamide; Ammonium; Nickel; O2; Octadecanoate (n-C18:0); Octadecenoate (n-C18:1); L-Phenylalanine; Phosphate; (R)-Pantothenate; L-pipecolic acid; piperidine-2-carboxylic acid; 4-Pyridoxate; Lignoceric acid or tetracosanoicacid C24:0; 4-Hydroxy-benzyl alcohol; Putrescine; Spermidine; Ornithine; Chsterol c; N-Acetyl-D-glucosamine; Pyruvate; Riboflavin; L-Serine; Thiamin; L-Threonine; Thymine; Thymidine; L-Tryptophan; Tetradecanoate (n-C14:0); L-Tyrosine; Uracil; Uridine; L-Valine.